A KEGG ortholog group

Functional classification
  KEGG Orthology (KO) > Brite Hierarchies > Protein families: signaling and cellular processes > Transporters
  Transporters > Other transporters > Electrochemical potential-driven transporters

The ortholog described above: small multidrug resistance family-3 protein
KEGG ortholog K09771
Symbol: TC.SMR3

Genes in model organisms
  Escherichia coli K-12 MG1655: ynfA
  Bacillus subtilis subsp. subtilis 168: yfjF
  Mycobacterium tuberculosis H37Rv: Rv2639c
  Pseudomonas aeruginosa PAO1: PA3275
  Synechocystis sp. PCC 6803: sll0793

Cross-references
  COG: COG1742
  TC: 2.A.7.26
